EC 3.4.13.9: Xaa-Pro dipeptidase (BRENDA) (part 1 of 7)
Reaction: hydrolysis of Xaa-/-Pro dipeptides; also acts on aminoacyl-hydroxyproline analogs. No action on Pro-Pro
Class: Hydrolases > Acting on peptide bonds (peptidases) > Dipeptidases
Synonyms: More, prolidase, imidodipeptidase, dipeptidase, proline, peptidase D, gamma-peptidase, quiescent cell proline dipeptidase, EC 3.4.3.7, PLD, prolyl dipeptidase, MP50, Proline dipeptidase, X-Pro dipeptidase, organophosphorus acid anhydrolase, OPAA, OPAA-2, PepX, X-prolyl-dipeptidyl aminopeptidase, DPP8, QPP, post-proline-cleaving aminopeptidase, proline-specific amino dipeptidase, Pfprol, proline iminopeptidase, PepQ, PRS, PepD, PepI, prolidase I, prolidase II, PH0974, prolidase homolog 1, Ph1prol, PH1149, Phprol, serum prolidase, prolidase homolog 2, organophosphate anhydrolase/prolidase, organophosphate acid anhydrolase, XPD, Xaa-Pro dipeptidase, XPD43, M24B peptidase, PepE, Pf-peptidase, peptidase-Q, clan MG aminopeptidase P-like metallopeptidase, LGAS_0712, XPP

Protein in Homo sapiens: studied in [Endo 1989, Myara 1989, Richter 1989, Butterworth 1985, Underwood 1999, Myara 1994, Ohhashi 1990, Chiravuri 1999, Masuda 1994, Muszynska 2001, Karna 2001, Araki 2001, Chiravuri 2000a, Chiravuri 2000b, Surazynski 2001, Cauci 2005, Lupi 2005, Duong 2006, Wang 2006b, Uramatsu 2007, Lee 2006, Son 2007, Buszman 2006, Yuan 2006, Lupi 2006]; studied in [Cechowska-Pasko 2006, Galicka 2007, Miltyk 2007, Karna 2008, Citak Kurt 2008, Mittal 2007, Uramatsu 2009, Rabus 2008, Dunn 2008, Yildiz 2008, Kayadibi 2008, Colonna 2008a, Zhou 2008, Cakmak 2009, Bielawski 2008, Theriot 2009, Falik-Zaccai 2010, Vural 2011, Camuzcuoglu 2009, Klar 2010, Vural 2010, Toy 2010, Savas 2010, Karna 2010, Akcakoyun 2010]; comparison of normal human and a patient with prolidase deficiency [Wang 2004a]; expression in Saccharomyces cerevisiae [Wang 2004b]; patients with enzyme deficiency [Wang 2006a, Lupi 2004]; patients with postmenopausal osteoporosis [Verit 2006]; expression in Saccharomyces cerevisiae, bifunctional enzyme with both dipeptidase and organophosphorus acid anhydrolase activity [Wang 2005]; comparison of isoforms prolidase I and prolidase II and isoform from patient with enzyme deficiency [Liu 2005]; patient with enzyme deficiency [Liu 2004]; regulation of enzyme activity and collagen biosynthesis may involve beta1-integrin-dependent signaling [Surazynski 2005b]; gene PEPD [Lupi 2008]; healthy individuals and patients with pleural tuberculosis [Ipcioglu 2008]; PEPD (P12955) [Besio 2010]; patients with non-alcoholic steatohepatitis [Horoz 2010]; patients with thalassemia major [Cakmak 2010]; healthy pregnant women and pregnant women with intrauterine growth restricted infants [Toy 2009]
Reaction and mechanism in Homo sapiens: hydrolysis of Xaa-/-Pro dipeptides; also acts on aminoacyl-hydroxyproline analogs. No action on Pro-Pro (cleaves imidodipeptides containing C-terminal proline providing a large amount of proline for collagen resynthesis) [Muszynska 2001, Karna 2001]; hydrolysis of Xaa-/-Pro dipeptides; also acts on aminoacyl-hydroxyproline analogs. No action on Pro-Pro (the enzyme cleaves N-terminal Xaa-Pro dipeptides from proteins) [Chiravuri 2000a]; hydrolysis of Xaa-/-Pro dipeptides; also acts on aminoacyl-hydroxyproline analogs. No action on Pro-Pro (catalytic mechanism and active site structure) [Lupi 2008]; hydrolysis of Xaa-/-Pro dipeptides; also acts on aminoacyl-hydroxyproline analogs. No action on Pro-Pro (catalytic mechanism) [Lupi 2006]; hydrolysis of Xaa-/-Pro dipeptides; also acts on aminoacyl-hydroxyamine analogues. No action on Pro-Pro (mechanism of substrate specificity and catalysis, overview) [Theriot 2009]
Natural substrates and products in Homo sapiens: the enzyme is involved in collagen metabolism [Muszynska 2001]; the enzyme is involved in collagen metabolism, enzyme activity is regulated through the beta1 integrin receptor [Karna 2001]; Gly-Pro + H2O -> Glycine + proline [Surazynski 2001]; the enzyme plays an important role in recycling of proline for collagen synthesis and cell growth, regulation by phosphorylation and dephosphorylation [Surazynski 2001]; the enzyme is relevant in the latest stage of protein catabolism, particularly of those molecules rich in imino acids such as collagens, thus being involved in matrix remodelling, overview, prolidase has an antitoxic effect against some organophosphorus molecules, can be used in dietary industry as bitterness reducing agent and is used as target enzyme for specific melanoma prodrug activation, prolidase deficiency is a rare recessive disorder caused by mutations in the prolidase gene and characterized by severe skin lesions, overview [Lupi 2008]; the enzyme plays an important role in the recycling of proline from imidodipeptides, mostly derived from degradation products of collagen, for resynthesis of collagen and other proline-containing proteins, prolidase-dependent regulation of collagen biosynthesis, pathogenic mechanisms in enzyme deficiency, overview [Lupi 2008]; alpha-ketoglutarate increases activities of prolidase, which is known to play an important role in collagen metabolism, in fibroblasts, N-benzyloxycarbonyl-L-proline, a prolidase inhibitor, inhibits procollagen synthesis by alpha-ketoglutarate in fibroblasts, alpha-ketoglutarate diminishes UVB-induced wrinkle formation by increasing collagen production, through a pathway that involves prolidase activation, regulation, overview [Son 2007]; prolidase is involved in the final stage of degradation in collagen catabolism [Ipcioglu 2008]; prolidase deficiency causes a rare autosomal recessive disease, characterized by a wide range of clinical outcomes, including severe skin lesions, mental retardation, and infections of the respiratory tract [Lupi 2006]; the enzyme catalyzes the final step of collagen degradation and plays an important role in collagen biosynthesis [Galicka 2007]; prolidase plays an important role in enhancement of collagen biosynthesis at post-translational level [Miltyk 2007]; interleukin-1beta action and inhibition, resulting in increase in beta1-integrin receptor, NF-kappaB expressions, and increase in phosphorylation of FAK, does deregulate the collagen metabolism, but does not influence the prolidase activity, while metalloproteinase MMP-2 and MMP-9 activities are activated, overview [Karna 2008]
Natural substrates and products in Homo sapiens: prolidase, a specific iminopeptidase involved in collagen turnover, is especially active in growing tissues, the final step of collagen degradation is mediated by prolidase, the cytosolic enzyme specifically splits iminopeptides with C-terminal proline or hydroxyproline, which together contribute 21% of collagen [Citak Kurt 2008]; melphalan + H2O; comment, then products: prolidase-dependence of prodrug cytotoxicity in the cell lines compared to that of the parent drug, melphalan, overview (not stated) [Mittal 2007]; prophalan-D + H2O; comment, then products: the D-proline prodrug of melphalan, bioactivation and uptake of prolidase-targeted proline prodrugs, prolidase-dependence of prodrug cytotoxicity in the cell lines compared to that of the parent drug, melphalan, overview (not stated) [Mittal 2007]; prophalan-L + H2O; comment, then products: the L-proline prodrug of melphalan, bioactivation and uptake of prolidase-targeted proline prodrugs, prolidase-dependence of prodrug cytotoxicity in the cell lines compared to that of the parent drug, melphalan, overview (not stated) [Mittal 2007]; prolidases are specific for dipeptides with proline in the trans configuration in the P1' position and nonpolar residues in the P1 position [Theriot 2009]
Substrates and products in Homo sapiens: Gly-Pro-4-trifluoromethylcoumarin-7-amide + H2O -> Gly + Pro + 7-amino-4-trifluoromethylcoumarin [Underwood 1999]; Gly-Pro-p-nitroanilide + H2O -> Gly + Pro + p-nitroaniline [Underwood 1999]; Gly-Pro + H2O -> Gly + Pro (prolidase I activity) [Myara 1994]; L-Phe-Pro + H2O -> L-Phe + Pro (prolidase II activity) [Myara 1994]; Gly-Pro + H2O -> Gly + Pro [Ohhashi 1990, Muszynska 2001, Karna 2001, Lee 2006, Son 2007, Ipcioglu 2008, Lupi 2006, Cechowska-Pasko 2006, Galicka 2007, Miltyk 2007, Citak Kurt 2008]; L-Ala-Pro + H2O -> L-Ala + Pro [Ohhashi 1990, Masuda 1994]; L-Phe-Pro + H2O -> L-Phe + Pro [Ohhashi 1990]; Met-Pro + H2O -> Met + Pro [Ohhashi 1990, Masuda 1994, Lupi 2008]; Leu-Pro + H2O -> Leu + Pro [Masuda 1994, Lee 2006, Lupi 2008, Lupi 2006]; Pro-Pro + H2O -> Pro + Pro [Masuda 1994]; Ser-Pro + H2O -> Ser + Pro [Masuda 1994, Lee 2006]; Ala-Pro-amino-4-trifluoromethylcoumarin + H2O -> ? [Araki 2001]; Ala-Pro-amino-4-trifluoromethylcoumarin + H2O -> alanine + Pro-4-trifluoromethylcoumarin [Chiravuri 2000a, Chiravuri 2000b]; the acive enzyme form is N-glycosylated, unglycosylated enzyme is not catalytically active [Chiravuri 2000b]; cleaves imidodipeptides with C-terminal proline or hydroxyproline [Surazynski 2001]; L-Pro-Gly + H2O -> L-Pro + Gly [Wang 2004a]; L-Pro-L-Ala + H2O -> L-Pro + L-Ala [Wang 2004a]; L-Pro-L-Asp + H2O -> L-Pro + L-Asp [Wang 2004a]; L-Pro-L-Glu + H2O -> L-Pro + L-Glu [Wang 2004a]; L-Pro-L-Leu + H2O -> L-Pro + L-Leu [Wang 2004a]; L-Pro-L-Met + H2O -> L-Pro + L-Met [Wang 2004a]; L-Pro-L-Phe + H2O -> L-Pro + L-Phe [Wang 2004a]; L-Pro-L-Ser + H2O -> L-Pro + L-Ser [Wang 2004a]; L-Pro-L-Val + H2O -> L-Pro + L-Val [Wang 2004a]; Gly-L-Pro + H2O -> Gly + L-Pro [Wang 2004b, Wang 2005, Lupi 2005, Liu 2005, Liu 2004, Wang 2006b, Uramatsu 2009, Rabus 2008, Yildiz 2008, Kayadibi 2008, Colonna 2008a, Zhou 2008, Cakmak 2009, Bielawski 2008, Akcakoyun 2010]; enzyme additionally hydrolyzes organophosphorous compounds such as soman [Wang 2004b]; Met-Pro + H2O -> L-Met + L-Pro (68% of the activity with Gly-L-Pro) [Wang 2005]; soman + H2O -> ? (organophosphorus acid anhydrolase activity) [Wang 2005]; L-Met-L-Pro + H2O -> L-Met + L-Pro [Liu 2005, Uramatsu 2009]; enzyme additionally hydrolyzes organophosphorous compounds like soman [Wang 2006b]; Ala-Pro + H2O -> Ala + Pro [Lee 2006, Lupi 2008, Lupi 2006]; Arg-Pro + H2O -> Arg + Pro (preferred substrate) [Lee 2006]; Asp-Pro + H2O -> Asp + Pro [Lee 2006]; Lys-Pro + H2O -> Lys + Pro [Lee 2006]
Substrates and products in Homo sapiens: Met-Pro + H2O -> Met + Pro (high activity) [Lee 2006]; substrate specificity of wild-type and mutant enzymes, overview [Lee 2006]; Ala-Pro + H2O -> Ala + Pro (enzyme-substrate interaction model) [Lupi 2008]; Gly-Pro + H2O -> Gly + Pro (preferred substrate) [Lupi 2008]; prolidase is an unusual metalloenzyme that cleaves the iminodipeptides containing a proline or hydroxyproline residue at the C-terminal end, it is a dipeptidase able to hydrolyse the peptide bond in dipeptides containing respectively a N- or C-terminal proline or hydroxyproline residue, overview, recombinant human prolidase expressed in Pichia pastoris catalyzes the hydrolysis of organophosphorus compounds as well as the digestion of Gly-Pro dipeptides [Lupi 2008]; substrate specificity, prolidase is a cytosolic imidodipeptidase, which specifically splits imidodipeptides with C-terminal proline or hydroxyproline, overview [Lupi 2008]; Phe-Pro + H2O -> Phe + Pro [Lupi 2008, Lupi 2006]; Val-Pro + H2O -> Val + Pro [Lupi 2008]; Gly-Pro + H2O <=> Gly + Pro [Yuan 2006]; prolidase is a Mn2+-dependent exo- or dipeptidase that cleaves imidodipeptides containing C-terminal proline or hydroxyproline, substrate specificity of native and recombinant enzymes, molecular modeling, overview [Lupi 2006]; melphalan + H2O -> (not stated) [Mittal 2007]; melphalan + H2O prolidase-dependence of prodrug cytotoxicity in the cell lines compared to that of the parent drug, melphalan, overview; products: (not stated) [Mittal 2007]; specific activities with melphalan and prodrugs in cancer cell lines, overview; products: (not stated) [Mittal 2007]; prophalan-D + H2O -> (not stated) [Mittal 2007]; prophalan-D + H2O the D-proline prodrug of melphalan, bioactivation and uptake of prolidase-targeted proline prodrugs, prolidase-dependence of prodrug cytotoxicity in the cell lines compared to that of the parent drug, melphalan, overview; products: (not stated) [Mittal 2007]; prophalan-L + H2O -> (not stated) [Mittal 2007]; prophalan-L + H2O the L-proline prodrug of melphalan, bioactivation and uptake of prolidase-targeted proline prodrugs, prolidase-dependence of prodrug cytotoxicity in the cell lines compared to that of the parent drug, melphalan, overview; products: (not stated) [Mittal 2007]; L-Leu-L-Pro + H2O -> L-Leu + L-Pro [Zhou 2008]; L-Val-L-Pro + H2O -> L-Val + L-Pro [Zhou 2008]; glycyl-L-hydroxyproline + H2O -> Gly + L-hydroxyproline [Bielawski 2008]; the enzyme is also active with diisopropyl phosphorofluoridate, an organophosphorus nerve reagent [Theriot 2009]
Substrates and products in Homo sapiens: human prolidase is the only metalloenzyme among the peptidases that cleaves the iminodipeptides containing a proline or hydroxyproline residue at the C-terminal end [Besio 2010]; prolidase is an exopeptidase [Camuzcuoglu 2009, Toy 2009]; prolidase is a exopeptidase that cleaves iminodipeptides containing C-terminal proline or hydroxyproline [Vural 2010]; prolidase hydrolyses dipeptides containing proline or hydroxyproline as the C-terminal amino acid [Toy 2010]; Gly-Pro + H2O -> Gly + Pro (assay at pH 8.0, 37°C) [Savas 2010]; prolidase is a manganese-requiring homodimeric iminodipeptidase, which releases carboxy-terminal proline or hydroxyproline from oligopeptides [Horoz 2010]; prolidase is an iminodipeptidase, which releases C-terminal proline or hydroxyproline from oligopeptides [Horoz 2010]; prolidase is an exopeptidase cleaving C-terminally proline and hydroxyproline from iminodipeptides [Akcakoyun 2010]
Metals and ions in Homo sapiens: Mn2+ (requirement) [Richter 1989, Butterworth 1985, Myara 1994]; Mn2+ (dependent on, metallopeptidase, complex formation with anthracyclines) [Muszynska 2001]; Mn2+ (dependent on) [Karna 2001, Toy 2009]; Mn2+ (stimulation) [Wang 2005]; Mn2+ [Uramatsu 2007, Son 2007, Ipcioglu 2008, Galicka 2007, Miltyk 2007, Citak Kurt 2008]; Mn2+ (metalloenzyme, required for activity, each subunit contains two ions Mn2+, binding structure, overview) [Lupi 2008]; Mn2+ (metalloenzyme, required for activity, the active site Mn2+ cation is simultaneously ligated to the prolyl carboxyl group and the amido oxygen of the preceding residue of the trans X-Pro dipeptides) [Lupi 2008]; Na+ (the enzyme contains five Na+ ions, four organized in two dinuclear centres and one located in an external position of the homodimer, each subunit contains two ions Na+, binding structure, overview) [Lupi 2008]; Mn2+ (required, plays an important role in the activation and functional regulation of the enzyme) [Yuan 2006]; Ca2+ (can substitute for Mn2+ by less than 30%) [Lupi 2006]; Co2+ (can substitute for Mn2+ by less than 30%) [Lupi 2006]; Mg2+ (can substitute for Mn2+ by less than 30%) [Lupi 2006]; Mn2+ (dependent on, best divalent cation) [Lupi 2006]; Zn2+ (can substitute for Mn2+ by less than 30%) [Lupi 2006]; Mn2+ (required for enzyme activation) [Cechowska-Pasko 2006]; Mn2+ required [Mittal 2007]; Mn2+ (required for activity) [Zhou 2008]; Mn2+ (40 mM, dependent on) [Cakmak 2009]; Mn2+ (activation of prolidase requires preincubation with 2 mM Mn2+) [Bielawski 2008]; Co2+ (activates) [Theriot 2009]; Mn2+ (requires divalent cations for activity, most active with manganese) [Theriot 2009]; Mn2+ (the protein can host two metal ions in the active site of each constituent monomer, two different kinds of metals, Mn and Zn can be simultaneously present in the protein active sites with the protein partially maintaining its enzymatic activity. Dimeric metalloenzyme, one of the two active sites is occupied by two Zn ions and the second one by one Zn and one Mn ion, in both dinuclear units a histidine residue is bound to a Zn ion, binding structure, overview) [Besio 2010]; determination of enzyme samples metal contents, overview [Besio 2010]; Zn2+ (the protein can host two metal ions in the active site of each constituent monomer, two different kinds of metals, Mn and Zn can be simultaneously present in the protein active sites with the protein partially maintaining its enzymatic activity. Dimeric metalloenzyme, one of the two active sites is occupied by two Zn ions and the second one by one Zn and one Mn ion, in both dinuclear units a histidine residue is bound to a Zn ion, binding structure, overview) [Besio 2010]
Metals and ions in Homo sapiens: Mn2+ (activates) [Toy 2010, Cakmak 2010, Akcakoyun 2010]; Mn2+ (required) [Horoz 2010]
Activators (+) in Homo sapiens: glycine (activation of activity against substrates L-Pro-L-Ala, L-Pro-L-Val, L-Pro-L-Met, and L-Pro-L-Asp) [Wang 2004a]; MnCl2 (stimulation of activity against substrates L-Pro-Gly, L-Pro-L-Glu, L-Pro-L-Leu, L-Pro-L-Ser, and L-Pro-L-Phe, inhibitory to hydrolysis of substrates L-Pro-L-Ala, L-Pro-L-Val, L-Pro-L-Met, and L-Pro-L-Asp) [Wang 2004a]; D-alanine (activation of isoforms prolidase I and prolidase II) [Liu 2005]; D-isoleucine (activation of isoforms prolidase I and prolidase II) [Liu 2005]; D-leucine (activation of isoforms prolidase I and prolidase II) [Liu 2005]; D-serine (activation of isoforms prolidase I and prolidase II) [Liu 2005]; D-valine (activation of isoforms prolidase I and prolidase II) [Liu 2005]; glycine (activation of isoforms prolidase I and prolidase II) [Liu 2005]; L-alanine (activation of isoforms prolidase I and prolidase II) [Liu 2005]; L-isoleucine (inhibitory to enzyme isoform prolidase I, activating isoform prolidase II) [Liu 2005]; L-leucine (inhibitory to enzyme isoform prolidase I, activating isoform prolidase II) [Liu 2005]; L-serine (activation of isoforms prolidase I and prolidase II) [Liu 2005]; L-valine (inhibitory to enzyme isoform prolidase I, activating isoform prolidase II) [Liu 2005]; thrombin (treatment of cells results in enhancement of collagen production and enzyme activity and expression, accompanied by raise in expression of focal adhesion kinase pp125 and mitogen-activated protein kinases) [Surazynski 2005b]; phosphorylation at four S109, S134, S198, S236, one T86, and two Y117, Y124 putative sites for phosphorylation, mediated respectively by Mapk pathway and NO/cGMP signaling, upregulate prolidase activity [Lupi 2008]; NO (NO stimulate both prolidase activity and collagen biosynthesis in fibroblasts, increase in the enzyme activity is due to increase in the enzyme phosphorylation on serine/threonine residue) [Lupi 2008]; alpha-ketoglutarate (30% activation at 0.01 mM) [Son 2007]; Acetylsalicylic acid [Yuan 2006]; prolidase activity is dependent on the interaction of collagen with the beta1-integrin receptor subunit [Cechowska-Pasko 2006]; apigenin-7-O-glucuronide (stimulates the enzyme and collagen biosynthesis in osteogenesis imperfecta type I cells, overview) [Galicka 2007]; pectolinarin (stimulates the enzyme and collagen biosynthesis in osteogenesis imperfecta type I cells, overview) [Galicka 2007]; (4S)-4-ethyl-4-hydroxy-1H-pyrano[3',4':6,7]indolizino[1,2-b]quinoline-3,14(4H,12H)-dione (deregulates the collagen metabolism and strongly induces inhibition of collagen synthesis, but activates the enzyme accompanied by increase in the expression of b1 integrin receptor and some b1 integrin-dependent signalling proteins, e.g. Sos, MAPK ERK1and ERK2, and transcription factor NF-kB, the specific MEK/ERK inhibitor UO126 inhibits campthotecin-induced up-regulation of prolidase activity) [Miltyk 2007]

References:
[Endo 1989] Endo, F.; Tanoue, A.; Nakai, H.; Hata, A.; Indo, Y.; Titani, K.; Matsuda, I. Primary structure and gene localization of human prolidase (1989), J. Biol. Chem., 264, 4476-4481.
[Myara 1989] Myara, I.; Moatti, N.; Lemonnier, A. Separation of two erythrocyte prolidase isoforms by fast protein liquid chromatography; application to prolidase deficiency (1989), J. Chromatogr., 493, 170-175.
[Richter 1989] Richter, A.M.; Lancaster, G.L.; Choy, F.Y.M.; Hechtman, P. Purification and characterization of activated human erythrocyte prolidase (1989), Biochem. Cell Biol., 67, 34-41.
[Butterworth 1985] Butterworth, J.; Priestman, D.A. Prolidases of human skin fibroblasts (1985), Biochem. Soc. Trans., 13, 237.
[Underwood 1999] Underwood, R.; Chiravuri, M.; Lee, H.; Schmitz, T.; Kabcenell, A.K.; Yardley, K.; Huber, B.T. Sequence, purification, and cloning of an intracellular serine protease, quiescent cell proline dipeptidase (1999), J. Biol. Chem., 274, 34053-34058.
[Myara 1994] Myara, I.; Cosson, C.; Moatti, N.; Lemonnier, A. Human kidney prolidase--purification, preincubation properties and immunological reactivity (1994), Int. J. Biochem., 26, 207-214.
[Ohhashi 1990] Ohhashi, T.; Ohno, t.; Arata, J.; Sugahara, K.; Kodama, H. Characterization of prolidase I and II from erythrocytes of a control, a patient with prolidase deficiency and her mother (1990), Clin. Chim. Acta, 187, 1-10.
[Chiravuri 1999] Chiravuri, M.; Schmitz, T.; Yardley, K.; Underwood, R.; Dayal, Y.; Huber, B.T. A novel apoptotic pathway in quiescent lymphocytes identified by inhibition of a post-proline cleaving aminodipeptidase: a candidate target protease, quiescent cell proline dipeptidase (1999), J. Immunol., 163, 3092-3099.
[Masuda 1994] Masuda, S.; Watanabe, H.; Morioka, M.; Fujita, Y.; Ageta, T.; Kodama, H. Characteristics of partially purified prolidase and prolinase from the human prostate (1994), Acta Med. Okayama, 48, 173-179.
[Muszynska 2001] Muszynska, A.; Wolczynski, S.; Palka, J. The mechanism for anthracycline-induced inhibition of collagen biosynthesis (2001), Eur. J. Pharmacol., 411, 17-25.
[Karna 2001] Karna, E.; Palka, J.; Wolczynski, S. Doxycycline-induced inhibition of prolidase activity in human skin fibroblasts and its involvement in impaired collagen biosynthesis (2001), Eur. J. Pharmacol., 430, 25-31.
[Araki 2001] Araki, H.; Li, Y.; Yamamoto, Y.; Haneda, M.; Nishi, K.; Kikkawa, R.; Ohkubo, I. Purification, molecular cloning, and immunohistochemical localization of dipeptidyl peptidase II from the rat kidney and its identity with quiescent cell proline dipeptidase (2001), J. Biochem., 129, 279-288.
[Chiravuri 2000a] Chiravuri, M.; Lee, H.; Mathieu, S.L.; Huber, B.T. Homodimerization via a leucine zipper motif is required for enzymatic activity of quiescent cell proline dipeptidase (2000), J. Biol. Chem., 275, 26994-26999.
[Chiravuri 2000b] Chiravuri, M.; Agarraberes, F.; Mathieu, S.L.; Lee, H.; Huber, B.T. Vesicular localization and characterization of a novel post-proline-cleaving aminodipeptidase, quiescent cell proline dipeptidase (2000), J. Immunol., 165, 5695-5702.
[Surazynski 2001] Surazynski, A.; Palka, J.; Wolczynski, S. Phosphorylation of prolidase increases the enzyme activity (2001), Mol. Cell. Biochem., 220, 95-101.
[Wang 2004a] Wang, W.; Liu, G.; Yamashita, K.; Manabe, M.; Kodama, H. Characteristics of prolinase against various iminodipeptides in erythrocyte lysates from a normal human and a patient with prolidase deficiency (2004), Clin. Chem. Lab. Med., 42, 1102-1108.
[Wang 2004b] Wang, S.H.; Liu, M.; Chi, M.G.; Wang, Q.D.; Sun, M.J. Production of human liver prolidase by Saccharomyces cerevisiae as host cells (2004), Acta Pharmacol. Sin., 25, 794-800.
[Wang 2006a] Wang, H.; Kurien, B.T.; Lundgren, D.; Patel, N.C.; Kaufman, K.M.; Miller, D.L.; Porter, A.C.; DSouza, A.; Nye, L.; Tumbush, J.; Hupertz, V.; Kerr, D.S.; Kurono, S.; Matsumoto, H.; Scofield, R.H. A nonsense mutation of PEPD in four Amish children with prolidase deficiency (2006), Am. J. Med. Genet. A, 140, 580-585.
[Cauci 2005] Cauci, S.; McGregor, J.; Thorsen, P.; Grove, J.; Guaschino, S. Combination of vaginal pH with vaginal sialidase and prolidase activities for prediction of low birth weight and preterm birth (2005), Am. J. Obstet. Gynecol., 192, 489-496.
[Verit 2006] Verit, F.F.; Geyikli, I.; Yazgan, P.; Celik, A. Correlations of serum prolidase activity between bone turnover markers and mineral density in postmenopausal osteoporosis (2006), Arch. Gynecol. Obstet., 274, 133-137.
[Wang 2005] Wang, S.H.; Zhi, Q.W.; Sun, M.J. Purification and characterization of recombinant human liver prolidase expressed in Saccharomyces cerevisiae (2005), Arch. Toxicol., 79, 253-259.
[Lupi 2005] Lupi, A.; Rossi, A.; Vaghi, P.; Gallanti, A.; Cetta, G.; Forlino, A. N-benzyloxycarbonyl-L-proline: An in vitro and in vivo inhibitor of prolidase (2005), Biochim. Biophys. Acta, 1744, 157-163.
[Duong 2006] Duong, H.S.; Zhang, Q.Z.; Le, A.D.; Kelly, A.P.; Kamdar, R.; Messadi, D.V. Elevated prolidase activity in keloids: correlation with type I collagen turnover (2006), Br. J. Dermatol., 154, 820-828.
[Liu 2005] Liu, G.; Nakayama, K.; Sagara, Y.; Awata, S.; Yamashita, K.; Manabe, M.; Kodama, H. Characterization of prolidase activity in erythrocytes from a patient with prolidase deficiency: comparison with prolidase I and II purified from normal human erythrocytes (2005), Clin. Biochem., 38, 625-631.
[Liu 2004] Liu, G.; Nakayama, K.; Awata, S.; Wang, W.; Yamashita, K.; Manabe, M.; Kodama, H. Effects of amino acids and its metabolites on prolidase activity against various iminodipeptides in erythrocytes from normal human and a patient with prolidase deficiency (2004), Clin. Chim. Acta, 350, 211-217.
[Lupi 2004] Lupi, A.; De Riso, A.; Torre, S.D.; Rossi, A.; Campari, E.; Vilarinho, L.; Cetta, G.; Forlino, A. Characterization of a new PEPD allele causing prolidase deficiency in two unrelated patients: natural-occurrent mutations as a tool to investigate structure-function relationship (2004), J. Hum. Genet., 49, 500-506.
[Surazynski 2005b] Surazynski, A.; Sienkiewicz, P.; Wolczynski, S.; Palka, J. Differential effects of echistatin and thrombin on collagen production and prolidase activity in human dermal fibroblasts and their possible implication in beta1-integrin-mediated signaling (2005), Pharm. Res., 51, 217-221.
[Wang 2006b] Wang, S.H.; Zhi, Q.W.; Sun, M.J. Dual activities of human prolidase (2006), Toxicol. In Vitro, 20, 71-77.
[Uramatsu 2007] Uramatsu, M.; Liu, G.; Uramatsu, S.; Zhang, M.; Wang, W.; Nakayama, K.; Manabe, M.; Kodama, H. Different effects of sulfur amino acids on prolidase and prolinase activity in normal and prolidase-deficient human erythrocytes (2007), Clin. Chim. Acta, 375, 129-135.
[Lee 2006] Lee, H.J.; Chen, Y.S.; Chou, C.Y.; Chien, C.H.; Lin, C.H.; Chang, G.G.; Chen, X. Investigation of the dimer interface and substrate specificity of prolyl dipeptidase DPP8 (2006), J. Biol. Chem., 281, 38653-38662.
[Lupi 2008] Lupi, A.; Tenni, R.; Rossi, A.; Cetta, G.; Forlino, A. Human prolidase and prolidase deficiency: an overview on the characterization of the enzyme involved in proline recycling and on the effects of its mutations (2008), Amino Acids, 35, 739-752.
[Son 2007] Son, E.D.; Choi, G.H.; Kim, H.; Lee, B.; Chang, I.S.; Hwang, J.S. Alpha-ketoglutarate stimulates procollagen production in cultured human dermal fibroblasts, and decreases UVB-induced wrinkle formation following topical application on the dorsal skin of hairless mice (2007), Biol. Pharm. Bull., 30, 1395-1399.
[Buszman 2006] Buszman, E.; Wrzesniok, D.; Surazynski, A.; Patka, J.; Moleda, K. Effect of melanin on netilmicin-induced inhibition of collagen biosynthesis in human skin fibroblasts (2006), Bioorg. Med. Chem., 14, 8155-8161.
[Ipcioglu 2008] Ipcioglu, O.M.; Ozcan, O.; Gultepe, M.; Deniz, O.; Akgul, E.O. Prolidase activity in serum and pleural fluids in patients with tuberculous pleural effussion (2008), Clin. Biochem., 41, 670-675.
[Yuan 2006] Yuan, J.; Wei, H.; Jin, W.; Yang, X.; Wang, E. Kinetic study of paracetamol on prolidase activity in erythrocytes by capillary electrophoresis with Ru(bpy)3 2+ electrochemiluminescence detection (2006), Electrophoresis, 27, 4047-4051.
[Lupi 2006] Lupi, A.; Della Torre, S.; Campari, E.; Tenni, R.; Cetta, G.; Rossi, A.; Forlino, A. Human recombinant prolidase from eukaryotic and prokaryotic sources. Expression, purification, characterization and long-term stability studies (2006), FEBS J., 273, 5466-5478.
[Cechowska-Pasko 2006] Cechowska-Pasko, M.; Palka, J.; Wojtukiewicz, M.Z. Enhanced prolidase activity and decreased collagen content in breast cancer tissue (2006), Int. J. Exp. Pathol., 87, 289-296.
[Galicka 2007] Galicka, A.; Nazaruk, J. Stimulation of collagen biosynthesis by flavonoid glycosides in skin fibroblasts of osteogenesis imperfecta type I and the potential mechanism of their action (2007), Int. J. Mol. Med., 20, 889-895.
[Miltyk 2007] Miltyk, W.; Karna, E.; Palka, J.A. Prolidase-independent mechanism of camptothecin-induced inhibition of collagen biosynthesis in cultured human skin fibroblasts (2007), J. Biochem., 141, 287-292.
[Karna 2008] Karna, E.; Miltyk, W.; Surazynski, A.; Patka, J.A. Protective effect of hyaluronic acid on interleukin-1-induced deregulation of beta1-integrin and insulin-like growth factor-I receptor signaling and collagen biosynthesis in cultured human chondrocytes (2008), Mol. Cell. Biochem., 308, 57-64.
[Citak Kurt 2008] Citak Kurt, A.N.; Ustundag, B.; Akarsu, S.; Kurt, A.; Yilmaz, E.; Ocal, C.; Aygun, A.D. Cord blood prolidase activity correlates with gestational age and birth weight (2008), Neonatology, 94, 110-112.
[Mittal 2007] Mittal, S.; Song, X.; Vig, B.S.; Amidon, G.L. Proline prodrug of melphalan targeted to prolidase, a prodrug activating enzyme overexpressed in melanoma (2007), Pharm. Res., 24, 1290-1298.
[Uramatsu 2009] Uramatsu, S.; Liu, G.; Yang, Q.; Uramatsu, M.; Chi, H.; Lu, J.; Yamashita, K.; Kodama, H. Characterization of prolidase I and II purified from normal human erythrocytes: comparison with prolidase in erythrocytes from a patient with prolidase deficiency (2009), Amino Acids, 37, 543-551.
[Rabus 2008] Rabus, M.; Demirbag, R.; Yildiz, A.; Tezcan, O.; Yilmaz, R.; Ocak, A.R.; Alp, M.; Erel, O.; Aksoy, N.; Yakut, C. Association of prolidase activity, oxidative parameters, and presence of atrial fibrillation in patients with mitral stenosis (2008), Arch. Med. Res., 39, 519-524.
[Dunn 2008] Dunn, R.; Dolianitis, C. Prolidase deficiency: the use of topical proline for treatment of leg ulcers (2008), Australas. J. Dermatol., 49, 237-238.
[Yildiz 2008] Yildiz, A.; Demirbag, R.; Yilmaz, R.; Gur, M.; Altiparmak, I.H.; Akyol, S.; Aksoy, N.; Ocak, A.R.; Erel, O. The association of serum prolidase activity with the presence and severity of coronary artery disease (2008), Coron. Artery Dis., 19, 319-325.
[Kayadibi 2008] Kayadibi, H.; Gueltepe, M.; Yasar, B.; Ince, A.T.; Ozcan, O.; Ipcioglu, O.M.; Kurdas, O.O.; Bolat, B.; Benek, Y.Z.; Guveli, H.; Atalay, S.; Ozkara, S.; Keskin, O. Diagnostic value of serum prolidase enzyme activity to predict the liver histological lesions in non-alcoholic fatty liver disease: A surrogate marker to distinguish steatohepatitis from simple steatosis (2008), Digest. Dis. Sci., 54, 1764-1771.
[Colonna 2008a] Colonna, C.; Conti, B.; Perugini, P.; Pavanetto, F.; Modena, T.; Dorati, R.; Iadarola, P.; Genta, I. Ex vivo evaluation of prolidase loaded chitosan nanoparticles for the enzyme replacement therapy (2008), Eur. J. Pharm. Biopharm., 70, 58-65.
[Zhou 2008] Zhou, L.; Yuan, J.; Yin, J.; Wang, E. Kinetic study of prolidase activity in erythrocytes against different substrates using capillary electrophoresis with electrochemiluminescence detection (2008), J. Chromatogr. A, 1200, 255-259.
[Cakmak 2009] Cakmak, A.; Zeyrek, D.; Atas, A.; Celik, H.; Aksoy, N.; Erel, O. Serum prolidase activity and oxidative status in patients with bronchial asthma (2009), J. Clin. Lab. Anal., 23, 132-138.
[Bielawski 2008] Bielawski, K.; Bielawska, A.; S?odownik, T.; Bo?kun-Skornicka, U.; Muszy?ska, A. Proline-linked nitrosoureas as prolidase-convertible prodrugs in human breast cancer cells (2008), Pharmacol. Rep., 60, 171-182.
[Theriot 2009] Theriot, C.M.; Tove, S.R.; Grunden, A.M. Biotechnological applications of recombinant microbial prolidases (2009), Adv. Appl. Microbiol., 68, 99-132.
[Falik-Zaccai 2010] Falik-Zaccai, T.; Khayat, M.; Luder, A.; Frenkel, P.; Magen, D.; Brik, R.; Gershoni-Baruch, R.; Mandel, H. A broad spectrum of developmental delay in a large cohort of prolidase deficiency patients demonstrates marked interfamilial and intrafamilial phenotypic variability (2010), Am. J. Med. Genet. B Neuropsychiatr. Genet., 153, 46-56.
[Vural 2011] Vural, M.; Toy, H.; Camuzcuoglu, H.; Aksoy, N. Comparison of prolidase enzyme activities of maternal serum and placental tissue in patients with early pregnancy failure (2011), Arch. Gynecol. Obstet., 283, 953-958.
[Besio 2010] Besio, R.; Alleva, S.; Forlino, A.; Lupi, A.; Meneghini, C.; Minicozzi, V.; Profumo, A.; Stellato, F.; Tenni, R.; Morante, S. Identifying the structure of the active sites of human recombinant prolidase (2010), Eur. Biophys. J., 39, 935-945.
[Camuzcuoglu 2009] Camuzcuoglu, H.; Arioz, D.T.; Toy, H.; Kurt, S.; Celik, H.; Aksoy, N. Assessment of preoperative serum prolidase activity in epithelial ovarian cancer (2009), Eur. J. Obstet. Gynecol. Reprod. Biol., 147, 97-100.
[Klar 2010] Klar, A.; Navon-Elkan, P.; Rubinow, A.; Branski, D.; Hurvitz, H.; Christensen, E.; Khayat, M.; Falik-Zaccai, T.C. Prolidase deficiency: it looks like systemic lupus erythematosus but it is not (2010), Eur. J. Pediatr., 169, 727-732.
[Vural 2010] Vural, M.; Camuzcuoglu, H.; Toy, H.; Aksoy, N. Amniotic fluid prolidase activity and oxidative status in neural tube defects (2010), Fetal. Diagn. Ther., 28, 34-39.
[Toy 2010] Toy, H.; Camuzcuoglu, H.; Camuzcuoglu, A.; Celik, H.; Aksoy, N. Decreased serum prolidase activity and increased oxidative stress in early pregnancy loss (2010), Gynecol. Obstet. Invest., 69, 122-127.
[Savas 2010] Savas, M.; Yeni, E.; Celik, H.; Ciftci, H.; Utangac, M.; Oncel, H.; Altunkol, A.; Verit, A. The association of serum prolidase activity and erectile dysfunction (2010), J. Androl., 31, 146-154.
[Horoz 2010] Horoz, M.; Aslan, M.; Bolukbas, F.F.; Bolukbas, C.; Nazligul, Y.; Celik, H.; Aksoy, N. Serum prolidase enzyme activity and its relation to histopathological findings in patients with non-alcoholic steatohepatitis (2010), J. Clin. Lab. Anal., 24, 207-211.
[Cakmak 2010] Cakmak, A.; Soker, M.; Koc, A.; Aksoy, N. Prolidase activity and oxidative status in patients with thalassemia major (2010), J. Clin. Lab. Anal., 24, 6-11.
[Toy 2009] Toy, H.; Camuzcuoglu, H.; Arioz, D.T.; Kurt, S.; Celik, H.; Aksoy, N. Serum prolidase activity and oxidative stress markers in pregnancies with intrauterine growth restricted infants (2009), J. Obstet. Gynaecol. Res., 35, 1047-1053.
[Karna 2010] Karna, E.; Szoka, L.; Palka, J.A. Betulinic acid inhibits the expression of hypoxia-inducible factor 1alpha and vascular endothelial growth factor in human endometrial adenocarcinoma cells (2010), Mol. Cell. Biochem., 340, 15-20.
[Akcakoyun 2010] Akcakoyun, M.; Pala, S.; Esen, O.; Acar, G.; Kargin, R.; Emiroglu, Y.; Tigen, K.; Ozcan, O.; Ipcioglu, O.M.; Esen, A.M. Dilatation of the ascending aorta is associated with low serum prolidase activity (2010), Tohoku J. Exp. Med., 220, 273-277.